Ankrah2021 - Genome scale metabolic model of Drosophila gut microbe Acetobacter fabarum (BioModels MODEL2002040002): Glutamine biosynthesis
Organism: Acetobacter fabarum
1 reaction and 1 gene.

1. Glutamine synthetase, EC 6.3.1.2
   ATP + L-Glutamate + Ammonium => ADP + L-Glutamine + H+ + Phosphate  (cytoplasm)
   Genes: HK20_09655